# TCP14, transcription factor TCP14 (Arabidopsis thaliana)

Lipid-related gene in the LIPID MAPS Proteome Database (LMP011396). Gene ID 823916. UniProt Q93Z00.

Synonyms: AtTCP14; cycloidea and PCF (TCP) 14; TCP14; TEOSINTE BRANCHED
Summary: Encodes a transcription factor AtTCP14 that regulates seed germination. AtTCP14 shows elevated expression level just prior to germination. AtTCP14 is predominantly expressed in the vascular tissue of the embryo, and affects gene expression in radicles in a non-cell-autonomous manner.
Similarity: Contains 1 TCP domain. {ECO:0000255 PROSITE- ProRule:PRU00701}.
Subcellular Location: Nucleus {ECO:0000305}.
GO function: DNA binding (IEA); sequence-specific DNA binding transcription factor activity (ISS)
GO process: cell proliferation (IGI); inflorescence development (IGI); regulation of defense response (IMP); regulation of seed germination (IEP); regulation of transcription, DNA-templated (TAS); response to abscisic acid (IMP); response to cytokinin (IMP); response to gibberellin (IMP); transcription, DNA-templated (IEA)
GO component: nucleus (IDA)
Domains: Transcription factor TCP subgroup; Transcription factor, TCP